Source: MetaCyc pathway diagram

Processes:
1. H2O + λ-carrageenan => neo-λ-carratetraose + neo-λ-carrahexaose
   catalysed by: CglA [extracellular region]
2. H2O + neo-λ-carrahexaose => neo-λ-carrabiose + neo-λ-carratetraose
   catalysed by: CglA [extracellular region]

Pathway name: λ-carrageenan degradation

Identifier: PWY-6817
